Farsa: innate immunity interactions
Curated in InnateDB. Organism: Mus musculus.

Eed physically associates with Farsa (physical association). coimmunoprecipitation, stem cell, embryo, PMID 24457600